Dapdiamide A
KEGG compound C20962
Also called: 3-{[(2E)-4-Amino-4-oxobut-2-enoyl]amino}-L-alanyl-L-valine

Properties
  Formula: C12H20N4O5
  Exact mass: 300.1434
  Mol weight: 300.31

Reactions
  ATP + 3-{[(2E)-4-Amino-4-oxobut-2-enoyl]amino}-L-alanine + L-Valine <=> ADP + Orthophosphate + Dapdiamide A (R10942, EC 6.3.2.47)

Pathways
  Biosynthesis of various antibiotics (map00998)
  Metabolic pathways (map01100)
  Biosynthesis of secondary metabolites (map01110)

Modules
  Dapdiamides biosynthesis, L-2,3-diaminopropanoate => dapdiamide A/B/C (M00904)

Classification
  Secondary metabolites in pathway maps [br08011.html] > Biosynthetic pathways and modules of secondary metabolites

Cross-references
  PubChem: 254741423
